Organism: Saccharomyces cerevisiae S288C
EC: 4.3.1.17
Location: Cytoplasm
General function: Involved in catalytic activity
Specific function: L-serine = pyruvate + NH(3)

Pathways:
Cysteine and methionine metabolism (ec00270); Glycine, serine and threonine metabolism (ec00260)

Metabolites:
Ammonia; L-Serine; Pyruvic acid

Gene Ontology:
Function: pyridoxal phosphate binding; catalytic activity; binding; cofactor binding
Process: metabolic process; cellular metabolic process; cellular amino acid and derivative metabolic process; cellular amino acid metabolic process

References:
PMID 9169870, PMID 17322287

Protein: L-serine dehydratase (SDL1, YIL167W, UniProt P0CF21); also called L-serine deaminase